Role of the anion nitrite in ischemia-reperfusion cytoprotection and therapeutics
Role of the anion nitrite in ischemia-reperfusion cytoprotection and therapeutics. Cameron Dezfulian, et al. Cardiovasc Res. ;75(2):327-338. PMC2002522, F2

Nitrite may be reduced to NO by a variety of metal containing enzyme systems and the NO or the NO-modified proteins and lipids may in turn mediate cytoprotection against IR injury through any a variety of mechanisms. These mechanisms include: (A) S-nitrosation (and potentially N-nitrosation) of critical proteins involved in the signaling of apoptosis; (B) opening of mitochondrial KATP channels via the classic NO – cyclic guanidine monophosphate (cGMP) – protein kinase G (PKG) pathway which protects against cell death by preventing mitochondrial cytochrome c release, calcium overload and the opening of the mitochondrial permeability transition (MPT) pore; (C) Inhibition of complex I which reduces the direct production of reactive oxygen species (ROS) or the inhibition of complex IV which slows mitochondrial respiration and oxygen depletion during ischemia and thereby may minimize ROS production; (D) NO and NO-modified proteins have been associated with a variety of anti-inflammatory effects which minimize tissue injury after IR.
